Text mining of the figure suggests these Homo sapiens genes: PLAT, SERPINE2, PLG, PLAU, VTN, HGF, NUCLEOLIN, PLAUR, EGFR, SRC, GAB1, JAK1, ILK, GRB2, STAT1, RAF1, ELK1, HRAS

Caption: Display of differentially expressed genes in the uterine cervix after term spontaneous labor mapped on the PLAU signaling pathway. ‘Thermometer’ represents differentially expressed gene.Connectivity Analysis results: Several nodes in the PLAU signaling pathway were found to be significant in providing connectivity among the differentially expressed genes. Significant nodes are encircled in red.
Paper: Signature pathways identified from gene expression profiles in the human uterine cervix before and after spontaneous term parturition. Sonia S. HASSAN, et al. Am J Obstet Gynecol. ;197(3):250.e1-250.e7. PMC2556276, Figure 1
Pathway figure: Display of differentially expressed genes in the uterine cervix after term spontaneous labor mapped on the PLAU signaling pathway
